MNXR129010: Delta(3)-Delta(2)-enoyl-CoA isomerase

Reaction: (3E,5Z)-octadienoyl-CoA (MNXM149416) = (2E,5Z)-octadienoyl-CoA (MNXM730529)
Mass and charge balanced.
EC numbers: 5.3.3.8 (Delta(3)-Delta(2)-enoyl-CoA isomerase)

The same reaction in each source database:
- Rhea 49932: (3E,5Z)-octadienoyl-CoA = (2E,5Z)-octadienoyl-CoA
- SABIO-RK 9693: (2E,5Z)-Octadienoyl-CoA = (3E,5Z)-Octadienoyl-CoA
